# HutC regulon

Organism: Burkholderia glumae BGR1
Source: RegPrecise 3
Regulator type: Transcription factor
Regulation mode: repressor
Size: 14 genes in 3 operons
Method: comparative genomics reconstruction; positions are relative to the first gene's start codon

Regulated operons:
Operon hisJ2-hisQ2-hisM2-hisP2-hutH2-hutC
  Site: ATTCTTGTCTATACAAGATC at -72 (score 5.5)
  hisJ2 (bglu_1g18060): Histidine ABC transporter, histidine-binding periplasmic protein precursor HisJ (TC 3.A.1.3.1)
  hisQ2 (bglu_1g18050): Histidine ABC transporter, permease protein HisQ (TC 3.A.1.3.1)
  hisM2 (bglu_1g18040): Histidine ABC transporter, permease protein HisM (TC 3.A.1.3.1)
  hisP2 (bglu_1g18030): Histidine ABC transporter, ATP-binding protein HisP (TC 3.A.1.3.1)
  hutH2 (bglu_1g18020): Histidine ammonia-lyase (EC 4.3.1.3)
  hutC (bglu_1g18010): Histidine utilization repressor, GntR family
Operon hisT
  Site: GAACCTGTCTAGACAAGCTC at -69 (score 5.5)
  hisT (bglu_2g11350): Histidine transport protein (permease)
Operon hutH-hutC-hutU-hutD-hutI-hutF-hutG
  Sites: CGAATTGTCTATACAAGTTG at -69 (score 5.4); TCACTTGTATAGACAGGACG at -26 (score 5.1)
  hutH (bglu_1g25210): Histidine ammonia-lyase (EC 4.3.1.3)
  hutC (bglu_1g25200): Histidine utilization repressor, GntR family
  hutU (bglu_1g25190): Urocanate hydratase (EC 4.2.1.49)
  hutD (bglu_1g25180): Conserved hypothetical protein related to histidine degradation
  hutI (bglu_1g25170): Imidazolonepropionase (EC 3.5.2.7)
  hutF (bglu_1g25160): Formiminoglutamic iminohydrolase (EC 3.5.3.13)
  hutG (bglu_1g25150): N-formylglutamate deformylase (EC 3.5.1.68)

Biological process: Histidine utilization
Effector: cis-Urocanic acid
Regulator family: GntR/Others
Regulator locus tag: bglu_1g18010, bglu_1g25200
Regulog: HutC - Burkholderia
